# sugar-phosphatase / pyridoxal phosphatase
KEGG ortholog K28854
Symbol: yigL
EC: 3.1.3.23, 3.1.3.74

[Reactions catalysed]
Pyridoxine + Orthophosphate <=> Pyridoxine phosphate + H2O (R01911)
Pyridoxal phosphate + H2O <=> Pyridoxal + Orthophosphate (R00173)

[Pathways]
Vitamin B6 metabolism (map00750)
Metabolic pathways (map01100)

[Genes in model organisms]
Escherichia coli K-12 MG1655: yigL
